Organism: Dechloromonas aromatica (strain RCB)

Sub-pathway: UDP from UMP (UMPK route)
Step 1 of 1: Uridylate kinase, gene pyrH (Daro_1744), UniProt Q47F90, EC 2.7.4.22
  UMP + ATP = UDP + ADP [RHEA:24400]
  Regulation: Inhibited by UTP.
  Location: Cytoplasm
  Function: Catalyzes the reversible phosphorylation of UMP to UDP.
  Evidence for the pathway: by sequence model

Sub-pathway: CTP from UDP
Step 2 of 2: CTP synthase, gene pyrG (Daro_2366), UniProt Q47DH9, EC 6.3.4.2
  UTP + L-glutamine + ATP + H2O = CTP + L-glutamate + ADP + phosphate + 2 H(+) [RHEA:26426]
  L-glutamine + H2O = L-glutamate + NH4(+) [RHEA:15889]
  UTP + NH4(+) + ATP = CTP + ADP + phosphate + 2 H(+) [RHEA:16597]
  Regulation: Allosterically activated by GTP, when glutamine is the substrate; GTP has no effect on the reaction when ammonia is the substrate. The allosteric effector GTP functions by stabilizing the protein conformation that binds the tetrahedral intermediate(s) formed during glutamine hydrolysis. Inhibited by the product CTP, via allosteric rather than competitive inhibition.
  Function: Catalyzes the ATP-dependent amination of UTP to CTP with either L-glutamine or ammonia as the source of nitrogen. Regulates intracellular CTP levels through interactions with the four ribonucleotide triphosphates.
  Evidence for the pathway: by sequence model

Pathway: CTP biosynthesis via de novo pathway (pyrimidine metabolism) in Dechloromonas aromatica (strain RCB).
